Category: Lateral cell membrane
Organism: Homo sapiens
Source: UniProt location, location

Members (18):
- AKAP7, ANXA1, CEACAM1, EPCAM, GNA12, GPSM2, KCNB1, MARK2, MPP7, MTCL1, NUMA1, POPDC1, PPP2R1A, SLC22A1, SLC26A5, SLC26A7, TBCD, TMEM114